L-arginine biosynthesis in Bifidobacterium longum (strain NCC 2705)

Class: Amino-acid biosynthesis

Regulator: Arginine repressor, gene argR (BL1059), UniProt Q8G5F1
  Location: Cytoplasm
  Function: Regulates arginine biosynthesis genes.

Sub-pathway: L-ornithine and N-acetyl-L-glutamate from L-glutamate and N(2)-acetyl-L-ornithine (cyclic)
Step 1 of 1: Arginine biosynthesis bifunctional protein ArgJ, gene argJ (BL1063), UniProt Q8G5F0, EC 2.3.1.35, 2.3.1.1
  N(2)-acetyl-L-ornithine + L-glutamate = N-acetyl-L-glutamate + L-ornithine [RHEA:15349]
  L-glutamate + acetyl-CoA = N-acetyl-L-glutamate + CoA + H(+) [RHEA:24292]
  Location: Cytoplasm
  Function: Catalyzes two activities which are involved in the cyclic version of arginine biosynthesis: the synthesis of N-acetylglutamate from glutamate and acetyl-CoA as the acetyl donor, and of ornithine by transacetylation between N(2)-acetylornithine and glutamate.
  Evidence for the pathway: by sequence model

Sub-pathway: N(2)-acetyl-L-ornithine from L-glutamate
Step 1 of 4: Arginine biosynthesis bifunctional protein ArgJ, gene argJ (BL1063), UniProt Q8G5F0, EC 2.3.1.35, 2.3.1.1
  N(2)-acetyl-L-ornithine + L-glutamate = N-acetyl-L-glutamate + L-ornithine [RHEA:15349]
  L-glutamate + acetyl-CoA = N-acetyl-L-glutamate + CoA + H(+) [RHEA:24292]
  Location: Cytoplasm
  Function: Catalyzes two activities which are involved in the cyclic version of arginine biosynthesis: the synthesis of N-acetylglutamate from glutamate and acetyl-CoA as the acetyl donor, and of ornithine by transacetylation between N(2)-acetylornithine and glutamate.
  Evidence for the pathway: by sequence model
Step 2 of 4: Acetylglutamate kinase, gene argB (BL1062), UniProt P59295, EC 2.7.2.8
  N-acetyl-L-glutamate + ATP = N-acetyl-L-glutamyl 5-phosphate + ADP [RHEA:14629]
  Location: Cytoplasm
  Evidence for the pathway: by sequence model
Step 3 of 4: N-acetyl-gamma-glutamyl-phosphate reductase, gene argC (BL1064), UniProt P59305, EC 1.2.1.38
  N-acetyl-L-glutamate 5-semialdehyde + phosphate + NADP(+) = N-acetyl-L-glutamyl 5-phosphate + NADPH + H(+) [RHEA:21588]
  Location: Cytoplasm
  Evidence for the pathway: by sequence model
Step 4 of 4: Acetylornithine aminotransferase, gene argD (BL1061), UniProt P59315, EC 2.6.1.11
  N(2)-acetyl-L-ornithine + 2-oxoglutarate = N-acetyl-L-glutamate 5-semialdehyde + L-glutamate [RHEA:18049]
  Cofactors: pyridoxal 5'-phosphate
  Location: Cytoplasm
  Evidence for the pathway: by sequence model

Sub-pathway: carbamoyl phosphate from bicarbonate
Step 1 of 1: Carbamoyl phosphate synthase small chain, gene carA (BL0067), UniProt Q8G816, EC 6.3.5.5
  hydrogencarbonate + L-glutamine + 2 ATP + H2O = carbamoyl phosphate + L-glutamate + 2 ADP + phosphate + 2 H(+) [RHEA:18633]
  L-glutamine + H2O = L-glutamate + NH4(+) [RHEA:15889]
  Function: Small subunit of the glutamine-dependent carbamoyl phosphate synthetase (CPSase). CPSase catalyzes the formation of carbamoyl phosphate from the ammonia moiety of glutamine, carbonate, and phosphate donated by ATP, constituting the first step of 2 biosynthetic pathways, one leading to arginine and/or urea and the other to pyrimidine nucleotides. The small subunit (glutamine amidotransferase) binds and cleaves glutamine to supply the large subunit with the substrate ammonia.
  Evidence for the pathway: by sequence model
Step 1 of 1: Carbamoyl phosphate synthase large chain, gene carB (BL0068), UniProt Q8G815, EC 6.3.4.16, 6.3.5.5
  hydrogencarbonate + L-glutamine + 2 ATP + H2O = carbamoyl phosphate + L-glutamate + 2 ADP + phosphate + 2 H(+) [RHEA:18633]
  hydrogencarbonate + NH4(+) + 2 ATP = carbamoyl phosphate + 2 ADP + phosphate + 2 H(+) [RHEA:18029]
  Cofactors: Mg(2+), Mn(2+)
  Function: Large subunit of the glutamine-dependent carbamoyl phosphate synthetase (CPSase). CPSase catalyzes the formation of carbamoyl phosphate from the ammonia moiety of glutamine, carbonate, and phosphate donated by ATP, constituting the first step of 2 biosynthetic pathways, one leading to arginine and/or urea and the other to pyrimidine nucleotides. The large subunit (synthetase) binds the substrates ammonia (free or transferred from glutamine from the small subunit), hydrogencarbonate and ATP and carries out an ATP-coupled ligase reaction, activating hydrogencarbonate by forming carboxy phosphate which reacts with ammonia to form carbamoyl phosphate.
  Evidence for the pathway: by sequence model

Sub-pathway: L-arginine from L-ornithine and carbamoyl phosphate
Step 1 of 3: Ornithine carbamoyltransferase, gene argF (BL1060), UniProt P59778, EC 2.1.3.3
  carbamoyl phosphate + L-ornithine = L-citrulline + phosphate + H(+) [RHEA:19513]
  Location: Cytoplasm
  Evidence for the pathway: by sequence model
Step 2 of 3: Argininosuccinate synthase, gene argG (BL1058), UniProt Q8G5F2, EC 6.3.4.5
  L-citrulline + L-aspartate + ATP = 2-(N(omega)-L-arginino)succinate + AMP + diphosphate + H(+) [RHEA:10932]
  Location: Cytoplasm
  Evidence for the pathway: by sequence model
Step 3 of 3: Argininosuccinate lyase, gene argH (BL1057), UniProt Q8G5F3, EC 4.3.2.1
  2-(N(omega)-L-arginino)succinate = fumarate + L-arginine [RHEA:24020]
  Location: Cytoplasm
  Evidence for the pathway: by sequence model
